Pathway: IMP biosynthesis via de novo pathway
Organism: Staphylococcus aureus (strain MSSA476)

Class: Purine metabolism

Sub-pathway: N(1)-(5-phospho-D-ribosyl)glycinamide from 5-phospho-alpha-D-ribose 1-diphosphate
Step 1 of 2: Amidophosphoribosyltransferase, gene purF (SAS1006), UniProt Q6GAE3, EC 2.4.2.14
  5-phospho-beta-D-ribosylamine + L-glutamate + diphosphate = 5-phospho-alpha-D-ribose 1-diphosphate + L-glutamine + H2O [RHEA:14905]
  Cofactors: Mg(2+)
  Evidence for the pathway: by sequence model
Step 2 of 2: Phosphoribosylamine--glycine ligase, gene purD (SAS1010), UniProt Q6GAD9, EC 6.3.4.13
  5-phospho-beta-D-ribosylamine + glycine + ATP = N(1)-(5-phospho-beta-D-ribosyl)glycinamide + ADP + phosphate + H(+) [RHEA:17453]
  Cofactors: Mg(2+), Mn(2+)
  Evidence for the pathway: by sequence model

Sub-pathway: N(2)-formyl-N(1)-(5-phospho-D-ribosyl)glycinamide from N(1)-(5-phospho-D-ribosyl)glycinamide (10-formyl THF route)
Step 1 of 1: Phosphoribosylglycinamide formyltransferase, gene purN (SAS1008), UniProt Q6GAE1, EC 2.1.2.2
  N(1)-(5-phospho-beta-D-ribosyl)glycinamide + (6R)-10-formyltetrahydrofolate = N(2)-formyl-N(1)-(5-phospho-beta-D-ribosyl)glycinamide + (6S)-5,6,7,8-tetrahydrofolate + H(+) [RHEA:15053]
  Evidence for the pathway: by sequence model

Sub-pathway: 5-amino-1-(5-phospho-D-ribosyl)imidazole from N(2)-formyl-N(1)-(5-phospho-D-ribosyl)glycinamide
Step 1 of 2: Phosphoribosylformylglycinamidine synthase subunit PurL, gene purL (SAS1005), UniProt Q6GAE4, EC 6.3.5.3
  N(2)-formyl-N(1)-(5-phospho-beta-D-ribosyl)glycinamide + L-glutamine + ATP + H2O = 2-formamido-N(1)-(5-O-phospho-beta-D-ribosyl)acetamidine + L-glutamate + ADP + phosphate + H(+) [RHEA:17129]
  Location: Cytoplasm
  Evidence for the pathway: by sequence model
Step 1 of 2: Phosphoribosylformylglycinamidine synthase subunit PurQ, gene purQ (SAS1004), UniProt Q6GAE5, EC 6.3.5.3, 3.5.1.2
  N(2)-formyl-N(1)-(5-phospho-beta-D-ribosyl)glycinamide + L-glutamine + ATP + H2O = 2-formamido-N(1)-(5-O-phospho-beta-D-ribosyl)acetamidine + L-glutamate + ADP + phosphate + H(+) [RHEA:17129]
  L-glutamine + H2O = L-glutamate + NH4(+) [RHEA:15889]
  Location: Cytoplasm
  Evidence for the pathway: by sequence model
Step 2 of 2: Phosphoribosylformylglycinamidine cyclo-ligase, gene purM (SAS1007), UniProt Q6GAE2, EC 6.3.3.1
  2-formamido-N(1)-(5-O-phospho-beta-D-ribosyl)acetamidine + ATP = 5-amino-1-(5-phospho-beta-D-ribosyl)imidazole + ADP + phosphate + H(+) [RHEA:23032]
  Location: Cytoplasm
  Evidence for the pathway: by sequence model

Sub-pathway: 5-amino-1-(5-phospho-D-ribosyl)imidazole-4-carboxylate from 5-amino-1-(5-phospho-D-ribosyl)imidazole (N5-CAIR route)
Step 1 of 2: N5-carboxyaminoimidazole ribonucleotide synthase, gene purK (SAS1001), UniProt Q6GAE8, EC 6.3.4.18
  5-amino-1-(5-phospho-beta-D-ribosyl)imidazole + hydrogencarbonate + ATP = 5-carboxyamino-1-(5-phospho-D-ribosyl)imidazole + ADP + phosphate + 2 H(+) [RHEA:19317]
  Evidence for the pathway: by sequence model

Sub-pathway: 5-amino-1-(5-phospho-D-ribosyl)imidazole-4-carboxamide from 5-amino-1-(5-phospho-D-ribosyl)imidazole-4-carboxylate
Step 1 of 2: Phosphoribosylaminoimidazole-succinocarboxamide synthase, gene purC (SAS1002), UniProt Q6GAE7, EC 6.3.2.6
  5-amino-1-(5-phospho-D-ribosyl)imidazole-4-carboxylate + L-aspartate + ATP = (2S)-2-[5-amino-1-(5-phospho-beta-D-ribosyl)imidazole-4-carboxamido]succinate + ADP + phosphate + 2 H(+) [RHEA:22628]
  Evidence for the pathway: by sequence model
Step 2 of 2: Adenylosuccinate lyase, gene purB (SAS1831), UniProt Q6G825, EC 4.3.2.2
  N(6)-(1,2-dicarboxyethyl)-AMP => fumarate + AMP [RHEA:16853]
  (2S)-2-[5-amino-1-(5-phospho-beta-D-ribosyl)imidazole-4-carboxamido]succinate => 5-amino-1-(5-phospho-beta-D-ribosyl)imidazole-4-carboxamide + fumarate [RHEA:23920]
  Function: Catalyzes two reactions in de novo purine nucleotide biosynthesis. Catalyzes the breakdown of 5-aminoimidazole- (N-succinylocarboxamide) ribotide (SAICAR or 2-[5-amino-1-(5-phospho-beta-D-ribosyl)imidazole-4-carboxamido]succinate) to 5-aminoimidazole-4-carboxamide ribotide (AICAR or 5-amino-1-(5-phospho-beta-D-ribosyl)imidazole-4-carboxamide) and fumarate, and of adenylosuccinate (ADS or N(6)-(1,2-dicarboxyethyl)-AMP) to adenosine monophosphate (AMP) and fumarate.

Sub-pathway: 5-formamido-1-(5-phospho-D-ribosyl)imidazole-4-carboxamide from 5-amino-1-(5-phospho-D-ribosyl)imidazole-4-carboxamide (10-formyl THF route)
Step 1 of 1: Bifunctional purine biosynthesis protein PurH, gene purH (SAS1009), UniProt Q6GAE0, EC 2.1.2.3, 3.5.4.10
  (6R)-10-formyltetrahydrofolate + 5-amino-1-(5-phospho-beta-D-ribosyl)imidazole-4-carboxamide = 5-formamido-1-(5-phospho-D-ribosyl)imidazole-4-carboxamide + (6S)-5,6,7,8-tetrahydrofolate [RHEA:22192]
  IMP + H2O = 5-formamido-1-(5-phospho-D-ribosyl)imidazole-4-carboxamide [RHEA:18445]
  Evidence for the pathway: by sequence model

Sub-pathway: IMP from 5-formamido-1-(5-phospho-D-ribosyl)imidazole-4-carboxamide
Step 1 of 1: Bifunctional purine biosynthesis protein PurH, gene purH (SAS1009), UniProt Q6GAE0, EC 2.1.2.3, 3.5.4.10
  (6R)-10-formyltetrahydrofolate + 5-amino-1-(5-phospho-beta-D-ribosyl)imidazole-4-carboxamide = 5-formamido-1-(5-phospho-D-ribosyl)imidazole-4-carboxamide + (6S)-5,6,7,8-tetrahydrofolate [RHEA:22192]
  IMP + H2O = 5-formamido-1-(5-phospho-D-ribosyl)imidazole-4-carboxamide [RHEA:18445]
  Evidence for the pathway: by sequence model
